MNXR150036: L-galactose:NAD+ 1-oxidoreductase

Reaction: L-galactose (MNXM1092989) + NAD(+) (MNXM8) = NADH (MNXM10) + L-galactono-1,4-lactone (MNXM1105119) + H(+) (MNXM1)
Mass and charge balanced.
Compounds:
- L-galactose (MNXM1092989; chebi:37619), C6H12O6, charge 0, SMILES OC[C@@H]1OC(O)[C@@H](O)[C@H](O)[C@@H]1O
- NAD(+) (MNXM8; chebi:57540), C21H26N7O14P2, charge -1, SMILES NC(=O)C1=CC=C[N+]([C@@H]2O[C@H](COP(=O)([O-])OP(=O)([O-])OC[C@H]3O[C@@H](N4C=NC5=C4N=CN=C5N)[C@H](O)[C@@H]3O)[C@@H](O)[C@H]2O)=C1
- NADH (MNXM10; chebi:57945), C21H27N7O14P2, charge -2, SMILES NC(=O)C1=CN([C@@H]2O[C@H](COP(=O)([O-])OP(=O)([O-])OC[C@H]3O[C@@H](N4C=NC5=C4N=CN=C5N)[C@H](O)[C@@H]3O)[C@@H](O)[C@H]2O)C=CC1
- L-galactono-1,4-lactone (MNXM1105119; chebi:17464), C6H10O6, charge 0, SMILES O=C1O[C@H]([C@@H](O)CO)[C@@H](O)[C@@H]1O
- H(+) (MNXM1; mnx:PROTON), H, charge 1, SMILES [H+]
EC numbers: 1.1.1.122 (D-threo-aldose 1-dehydrogenase); 1.1.1.316 (L-galactose 1-dehydrogenase)

The same reaction in each source database:
- KEGG R07675 (L-galactose:NAD+ 1-oxidoreductase): L-Galactose + NAD+ <=> L-Galactono-1,4-lactone + NADH + H+
- MetaCyc RXN-1884: L-galactopyranose + NAD+ => H+ + L-galactono-1,4-lactone + NADH
- Rhea 31559: L-galactose + NAD(+) = L-galactono-1,4-lactone + NADH + H(+)
- ModelSEED rxn07490 (L-galactose:NAD+ 1-oxidoreductase; R07675): NAD + L-Galactose = NADH + H+ + L-Galactono-1,4-lactone
